Candidate Homo sapiens genes, from OCR of the figure and alias matching: BCR, CD19, POR, PAM, SYK, RAC1, PTEN, GEM, APIP, TSC2, RHEB, BAD, RBL2, MCL1, MEI1, MYB, EIF4B

Caption: Changes in the PI3K pathway analyzed by Kyoto Encyclopedia of Genes and Genomes (KEGG) pathway maps of relevant differentially-expressed genes. (A) Changes in the PI3K pathway induced by gemcitabine alone and (B) in combination with doxycycline compared to the vehicle control.
Paper: Doxycycline potentiates the anti-proliferation effects of gemcitabine in pancreatic cancer cells. Yong Weon Yi, et al. Am J Cancer Res. 2021;11(7):3515-3536. PMC8332860, F7
Pathway figure: Doxycycline potentiates the anti-proliferation effects of gemcitabine in pancreatic cancer cells
